an N-terminal L-leucyl-L-alpha-aminoacyl-[peptide] + H2O = an N-terminal L-alpha-aminoacyl-[peptide] + L-leucine
Rhea reaction RHEA:84791

Left side:
- an N-terminal L-leucyl-L-alpha-aminoacyl-[peptide]: GENERIC:20437; reactive part N-terminal L-leucyl-L-alpha-amino acid residue (CHEBI:83556)
- H2O [water]: CHEBI:15377; formula H2O, charge 0; SMILES O
Right side:
- an N-terminal L-alpha-aminoacyl-[peptide]: GENERIC:9780; reactive part N-terminal L-alpha-amino-acid residue (CHEBI:78597)
- L-leucine [L-leucine zwitterion]: CHEBI:57427; formula C6H13NO2, charge 0; SMILES CC(C)C[C@H]([NH3+])C(=O)[O-]
Reaction SMILES (left to right): *C(=O)[C@H](*)NC(=O)[C@@H]([NH3+])CC(C)C.[H]O[H]>>*C(=O)[C@H](*)[NH3+].CC(C)C[C@H]([NH3+])C(=O)[O-]
Status: approved, chemically balanced.

Enzymes curated in Swiss-Prot (4 proteins, 4 organisms):
- Homo sapiens (Human): PLBD1, Lysosomal leucine aminopeptidase (Q6P4A8; physiological direction left-to-right; experimental; PMID:40146846)
- Bos taurus (Bovine): PLBD1, Lysosomal leucine aminopeptidase (Q9GL30; physiological direction left-to-right; by similarity)
- Mus musculus (Mouse): Plbd1, Lysosomal leucine aminopeptidase (Q8VCI0; physiological direction left-to-right; by similarity)
- Rattus norvegicus (Rat): Plbd1, Lysosomal leucine aminopeptidase (Q5U2V4; physiological direction left-to-right; by similarity)

Literature: PMID:40146846
